# hsa-miR-379-3p

Organism: Homo sapiens
Source: miRTarBase
Content: experimentally tested microRNA to target interactions; genes are those of the organism named

Repressed targets with strong evidence (3):
- ABCC3 (ATP binding cassette subfamily C member 3): Luciferase reporter assay, RNA-seq, qRT-PCR; PMID 31757862
- ABCC2 (ATP binding cassette subfamily C member 2): Luciferase reporter assay, RNA-seq, qRT-PCR (site AAACCCTCGATTGUCUACCT); PMID 31757862
- PLAGL1 (PLAG1 like zinc finger 1): Luciferase reporter assay, Western blotting, Microarray, Northern blotting, qRT-PCR, Flow cytometry; PMID 32032531

Weak evidence from HITS-CLIP, PMID 19536157 (3):
- CAPZA2 (capping actin protein of muscle Z-line subunit alpha 2)
- NUDT7 (nudix hydrolase 7)
- OTUD3 (OTU deubiquitinase 3)

Weak evidence from HITS-CLIP, PMID 23313552 (4):
- ADM (adrenomedullin)
- ATP1B3 (ATPase Na+/K+ transporting subunit beta 3)
- RNF144B (ring finger protein 144B)
- SPTY2D1 (SPT2 chromatin protein domain containing 1)

Weak evidence from HITS-CLIP, PMID 23824327 (8):
BRD4, FAM182B, FSD1L, GIN1, LENG9, NOTCH2NLA, RAB11FIP1, TUBD1

Weak evidence from HITS-CLIP, PMID 24374217 (11):
ACTR3B, ACTR3C, ATRNL1, CPE, FNIP1, INSIG1, JAZF1, PTGS2, RABAC1, SKP1, ZNF652

Weak evidence from HITS-CLIP, PMID 27418678 (1):
SAMD4A

Weak evidence from PAR-CLIP, HITS-CLIP, PMID 21572407 (1):
- MMADHC (metabolism of cobalamin associated D)

Weak evidence from PAR-CLIP, PMID 20371350 (6):
BMI1 COMMD3-BMI1 IGFBP5 MYL12B PM20D2 SCML2

Weak evidence from PAR-CLIP, PMID 21572407 (12):
RSL24D1, SIKE1, ERRFI1, C5orf24, RAP1B, ZNF460, NETO2, NXPE3, FBXW7, ELK4, TJP1, FOXN2

Weak evidence from PAR-CLIP, PMID 22012620 (3):
- ACBD7 (acyl-CoA binding domain containing 7)
- DYRK2 (dual specificity tyrosine phosphorylation regulated kinase 2)
- PTAR1 (protein prenyltransferase alpha subunit repeat containing 1)

Weak evidence from PAR-CLIP, PMID 22100165 (7):
- ROCK2 (Rho associated coiled-coil containing protein kinase 2)
- GLO1 (glyoxalase I)
- CCDC74A (coiled-coil domain containing 74A)
- UBE2K (ubiquitin conjugating enzyme E2 K)
- SH3TC2 (SH3 domain and tetratricopeptide repeats 2)
- GNA13 (G protein subunit alpha 13)
- CCDC74B (coiled-coil domain containing 74B)

Weak evidence from PAR-CLIP, PMID 23446348 (11):
ARRDC2, CD226, CERT1, H3C10, HIC2, HOXA10, MIPOL1, NRF1, PGBD4, PMAIP1, TFDP1

Weak evidence from PAR-CLIP, PMID 23592263 (13):
ALG9 AP1G1 AZIN1 B2M FXR1 FYTTD1 FZD6 PPP2R1B SHOC2 SOCS1 SPRED1 TCIM ZNF449

Weak evidence from PAR-CLIP, PMID 24398324 (2):
- SYPL1 (synaptophysin like 1)
- THBS1 (thrombospondin 1)

Weak evidence from PAR-CLIP, PMID 26701625 (1):
- SGMS1 (sphingomyelin synthase 1)

Weak evidence from PAR-CLIP, PMID 27292025 (1):
FEM1A
